Protein: bub1
Species: Schizosaccharomyces pombe
Database: Gene Ontology annotations (PomBase)
Regulator gene: SPCC1322.12c, protein kinase Bub1

Targets (2):
- hta1 (SPCC622.08c), histone H2A alpha: target of protein serine/threonine kinase activity, direct assay, PMID 29769606; target of histone H2AS121 kinase activity, direct assay, during or as part of meiosis I cell cycle phase, meiotic centromeric cohesion protection in anaphase I, PMID 19965387
- hta2 (SPAC19G12.06c), histone H2A beta: target of histone H2AS121 kinase activity, direct assay, during or as part of meiosis I cell cycle phase, homologous chromosome segregation, PMID 19965387
